Matn3 (MGI:MGI:1328350)
GO-CAM causal activity model. Organism: Mus musculus.

Annotated activities:
- Matn3 acts causally upstream of or within cartilage development [PMID 23951406]
Other statements:
- Matn3 (located in extracellular matrix) [PMID 11102754]